WNT signaling (SPIKE map) (part 6 of 6)

Organism: Homo sapiens

Wnt proteins are secreted lipid-modified glycoproteins that are required for basic developmental processes, such as cell-fate specification, progenitor-cell proliferation and the control of asymmetric cell division, in many different species and organs. There are at least three different Wnt pathways: the canonical pathway, (right), the Wnt/Ca2+ pathway (up-left) and the planar cell polarity (PCP) pathway (down-left). In the canonical Wnt pathway, the major effect of Wnt ligand binding to the receptors of the Frizzled and lipoprotein receptor-related protein (Lrp) families is the stabilization of cytoplasmic beta-catenin through inhibition of the beta-catenin degradation complex. Beta-catenin is then enters to the nucleus, activating Wnt-regulated genes (e.g., MYC) through its interaction with TCF (T-cell factor) family transcription factors and concomitant recruitment of coactivators. WNT/Ca2+ signaling is mediated through G proteins and phospholipases and leads to transient increases in cytoplasmic free calcium that subsequently activate the kinase PKC (protein kinase C) and CAMKII (calcium calmodulin mediated kinase II) and the phosphatase calcineurin. The WNT/Ca2+ pathway regulate the ventral cell fates, inhibit the dorsal axis formation, and mediate tissue separation and cell movements during gastrulation. Planar cell polarity (PCP) signaling leads to the activation of the small GTPases RHOA (RAS homologue gene-family member A) and RAC1, which activate the stress kinase JNK (Jun N-terminal kinase) and ROCK1 (RHO-associated coiled-coil-containing protein kinase 1) leading to the remodeling of the cytoskeleton and changes in cell adhesion and motility. The PCP pathway is crucial during major developmental processes like the convergent extension, neural tube closure, eyelid closure, hair bundle orientation in inner ear sensory cells, and hair follicle orientation in the skin.

987. Regulation_of_GNAZ_on_PLCH2_using_Physical Interaction (conformational transition): NonActive_PLCH2 => Active_PLCH2
   catalyst: Active_GNAZ
988. Regulation_of_GNAO1_on_PLCD1_using_Physical Interaction (conformational transition): NonActive_PLCD1 => Active_PLCD1
   catalyst: Active_GNAO1
989. Regulation_of_GNAO1_on_PLCG1_using_Physical Interaction (conformational transition): NonActive_PLCG1 => Active_PLCG1
   catalyst: Active_GNAO1
990. Regulation_of_GNAO1_on_PLCG2_using_Physical Interaction (conformational transition): NonActive_PLCG2 => Active_PLCG2
   catalyst: Active_GNAO1
991. Regulation_of_GNAO1_on_PLCE1_using_Physical Interaction (conformational transition): NonActive_PLCE1 => Active_PLCE1
   catalyst: Active_GNAO1
992. Regulation_of_GNAO1_on_PLCH1_using_Physical Interaction (conformational transition): NonActive_PLCH1 => Active_PLCH1
   catalyst: Active_GNAO1
993. Regulation_of_GNAO1_on_PLCZ1_using_Physical Interaction (conformational transition): NonActive_PLCZ1 => Active_PLCZ1
   catalyst: Active_GNAO1
994. Regulation_of_GNAO1_on_PLCH2_using_Physical Interaction (conformational transition): NonActive_PLCH2 => Active_PLCH2
   catalyst: Active_GNAO1
995. Regulation_of_GNAT2_on_PLCD1_using_Physical Interaction (conformational transition): NonActive_PLCD1 => Active_PLCD1
   catalyst: Active_GNAT2
996. Regulation_of_GNAT2_on_PLCG1_using_Physical Interaction (conformational transition): NonActive_PLCG1 => Active_PLCG1
   catalyst: Active_GNAT2
997. Regulation_of_GNAT2_on_PLCG2_using_Physical Interaction (conformational transition): NonActive_PLCG2 => Active_PLCG2
   catalyst: Active_GNAT2
998. Regulation_of_GNAT2_on_PLCE1_using_Physical Interaction (conformational transition): NonActive_PLCE1 => Active_PLCE1
   catalyst: Active_GNAT2
999. Regulation_of_GNAT2_on_PLCH1_using_Physical Interaction (conformational transition): NonActive_PLCH1 => Active_PLCH1
   catalyst: Active_GNAT2
1000. Regulation_of_GNAT2_on_PLCZ1_using_Physical Interaction (conformational transition): NonActive_PLCZ1 => Active_PLCZ1
   catalyst: Active_GNAT2
1001. Regulation_of_GNAT2_on_PLCH2_using_Physical Interaction (conformational transition): NonActive_PLCH2 => Active_PLCH2
   catalyst: Active_GNAT2
1002. Regulation_of_GNAT3_on_PLCD1_using_Physical Interaction (conformational transition): NonActive_PLCD1 => Active_PLCD1
   catalyst: Active_GNAT3
1003. Regulation_of_GNAT3_on_PLCG1_using_Physical Interaction (conformational transition): NonActive_PLCG1 => Active_PLCG1
   catalyst: Active_GNAT3
1004. Regulation_of_GNAT3_on_PLCG2_using_Physical Interaction (conformational transition): NonActive_PLCG2 => Active_PLCG2
   catalyst: Active_GNAT3
1005. Regulation_of_GNAT3_on_PLCE1_using_Physical Interaction (conformational transition): NonActive_PLCE1 => Active_PLCE1
   catalyst: Active_GNAT3
1006. Regulation_of_GNAT3_on_PLCH1_using_Physical Interaction (conformational transition): NonActive_PLCH1 => Active_PLCH1
   catalyst: Active_GNAT3
1007. Regulation_of_GNAT3_on_PLCZ1_using_Physical Interaction (conformational transition): NonActive_PLCZ1 => Active_PLCZ1
   catalyst: Active_GNAT3
1008. Regulation_of_GNAT3_on_PLCH2_using_Physical Interaction (conformational transition): NonActive_PLCH2 => Active_PLCH2
   catalyst: Active_GNAT3
1009. Regulation_of_GNAI1_on_PLCD1_using_Physical Interaction (conformational transition): NonActive_PLCD1 => Active_PLCD1
   catalyst: Active_GNAI1
1010. Regulation_of_GNAI1_on_PLCG1_using_Physical Interaction (conformational transition): NonActive_PLCG1 => Active_PLCG1
   catalyst: Active_GNAI1
1011. Regulation_of_GNAI1_on_PLCG2_using_Physical Interaction (conformational transition): NonActive_PLCG2 => Active_PLCG2
   catalyst: Active_GNAI1
1012. Regulation_of_GNAI1_on_PLCE1_using_Physical Interaction (conformational transition): NonActive_PLCE1 => Active_PLCE1
   catalyst: Active_GNAI1
1013. Regulation_of_GNAI1_on_PLCH1_using_Physical Interaction (conformational transition): NonActive_PLCH1 => Active_PLCH1
   catalyst: Active_GNAI1
1014. Regulation_of_GNAI1_on_PLCZ1_using_Physical Interaction (conformational transition): NonActive_PLCZ1 => Active_PLCZ1
   catalyst: Active_GNAI1
1015. Regulation_of_GNAI1_on_PLCH2_using_Physical Interaction (conformational transition): NonActive_PLCH2 => Active_PLCH2
   catalyst: Active_GNAI1
1016. Regulation_of_GNAI3_on_PLCD1_using_Physical Interaction (conformational transition): NonActive_PLCD1 => Active_PLCD1
   catalyst: Active_GNAI3
1017. Regulation_of_GNAI3_on_PLCG1_using_Physical Interaction (conformational transition): NonActive_PLCG1 => Active_PLCG1
   catalyst: Active_GNAI3
1018. Regulation_of_GNAI3_on_PLCG2_using_Physical Interaction (conformational transition): NonActive_PLCG2 => Active_PLCG2
   catalyst: Active_GNAI3
1019. Regulation_of_GNAI3_on_PLCE1_using_Physical Interaction (conformational transition): NonActive_PLCE1 => Active_PLCE1
   catalyst: Active_GNAI3
1020. Regulation_of_GNAI3_on_PLCH1_using_Physical Interaction (conformational transition): NonActive_PLCH1 => Active_PLCH1
   catalyst: Active_GNAI3
1021. Regulation_of_GNAI3_on_PLCZ1_using_Physical Interaction (conformational transition): NonActive_PLCZ1 => Active_PLCZ1
   catalyst: Active_GNAI3
1022. Regulation_of_GNAI3_on_PLCH2_using_Physical Interaction (conformational transition): NonActive_PLCH2 => Active_PLCH2
   catalyst: Active_GNAI3
1023. Regulation_of_GNAI2_on_PLCD1_using_Physical Interaction (conformational transition): NonActive_PLCD1 => Active_PLCD1
   catalyst: Active_GNAI2
1024. Regulation_of_GNAI2_on_PLCG1_using_Physical Interaction (conformational transition): NonActive_PLCG1 => Active_PLCG1
   catalyst: Active_GNAI2
1025. Regulation_of_GNAI2_on_PLCG2_using_Physical Interaction (conformational transition): NonActive_PLCG2 => Active_PLCG2
   catalyst: Active_GNAI2
1026. Regulation_of_GNAI2_on_PLCE1_using_Physical Interaction (conformational transition): NonActive_PLCE1 => Active_PLCE1
   catalyst: Active_GNAI2
1027. Regulation_of_GNAI2_on_PLCH1_using_Physical Interaction (conformational transition): NonActive_PLCH1 => Active_PLCH1
   catalyst: Active_GNAI2
1028. Regulation_of_GNAI2_on_PLCZ1_using_Physical Interaction (conformational transition): NonActive_PLCZ1 => Active_PLCZ1
   catalyst: Active_GNAI2
1029. Regulation_of_GNAI2_on_PLCH2_using_Physical Interaction (conformational transition): NonActive_PLCH2 => Active_PLCH2
   catalyst: Active_GNAI2
1030. Regulation_of_GNAT1_on_PLCD1_using_Physical Interaction (conformational transition): NonActive_PLCD1 => Active_PLCD1
   catalyst: Active_GNAT1
1031. Regulation_of_GNAT1_on_PLCG1_using_Physical Interaction (conformational transition): NonActive_PLCG1 => Active_PLCG1
   catalyst: Active_GNAT1
1032. Regulation_of_GNAT1_on_PLCG2_using_Physical Interaction (conformational transition): NonActive_PLCG2 => Active_PLCG2
   catalyst: Active_GNAT1
1033. Regulation_of_GNAT1_on_PLCE1_using_Physical Interaction (conformational transition): NonActive_PLCE1 => Active_PLCE1
   catalyst: Active_GNAT1
1034. Regulation_of_GNAT1_on_PLCH1_using_Physical Interaction (conformational transition): NonActive_PLCH1 => Active_PLCH1
   catalyst: Active_GNAT1
1035. Regulation_of_GNAT1_on_PLCZ1_using_Physical Interaction (conformational transition): NonActive_PLCZ1 => Active_PLCZ1
   catalyst: Active_GNAT1
1036. Regulation_of_GNAT1_on_PLCH2_using_Physical Interaction (conformational transition): NonActive_PLCH2 => Active_PLCH2
   catalyst: Active_GNAT1
1037. Regulation_of_GNAQ_on_PLCD1_using_Physical Interaction (conformational transition): NonActive_PLCD1 => Active_PLCD1
   catalyst: Active_GNAQ
1038. Regulation_of_GNAQ_on_PLCG1_using_Physical Interaction (conformational transition): NonActive_PLCG1 => Active_PLCG1
   catalyst: Active_GNAQ
1039. Regulation_of_GNAQ_on_PLCG2_using_Physical Interaction (conformational transition): NonActive_PLCG2 => Active_PLCG2
   catalyst: Active_GNAQ
1040. Regulation_of_GNAQ_on_PLCE1_using_Physical Interaction (conformational transition): NonActive_PLCE1 => Active_PLCE1
   catalyst: Active_GNAQ
1041. Regulation_of_GNAQ_on_PLCH1_using_Physical Interaction (conformational transition): NonActive_PLCH1 => Active_PLCH1
   catalyst: Active_GNAQ
1042. Regulation_of_GNAQ_on_PLCZ1_using_Physical Interaction (conformational transition): NonActive_PLCZ1 => Active_PLCZ1
   catalyst: Active_GNAQ
1043. Regulation_of_GNAQ_on_PLCH2_using_Physical Interaction (conformational transition): NonActive_PLCH2 => Active_PLCH2
   catalyst: Active_GNAQ
1044. Regulation_of_GNA14_on_PLCD1_using_Physical Interaction (conformational transition): NonActive_PLCD1 => Active_PLCD1
   catalyst: Active_GNA14
1045. Regulation_of_GNA14_on_PLCG1_using_Physical Interaction (conformational transition): NonActive_PLCG1 => Active_PLCG1
   catalyst: Active_GNA14
1046. Regulation_of_GNA14_on_PLCG2_using_Physical Interaction (conformational transition): NonActive_PLCG2 => Active_PLCG2
   catalyst: Active_GNA14
1047. Regulation_of_GNA14_on_PLCE1_using_Physical Interaction (conformational transition): NonActive_PLCE1 => Active_PLCE1
   catalyst: Active_GNA14
1048. Regulation_of_GNA14_on_PLCH1_using_Physical Interaction (conformational transition): NonActive_PLCH1 => Active_PLCH1
   catalyst: Active_GNA14
1049. Regulation_of_GNA14_on_PLCZ1_using_Physical Interaction (conformational transition): NonActive_PLCZ1 => Active_PLCZ1
   catalyst: Active_GNA14
1050. Regulation_of_GNA14_on_PLCH2_using_Physical Interaction (conformational transition): NonActive_PLCH2 => Active_PLCH2
   catalyst: Active_GNA14
1051. Regulation_of_GNA11_on_PLCD1_using_Physical Interaction (conformational transition): NonActive_PLCD1 => Active_PLCD1
   catalyst: Active_GNA11
1052. Regulation_of_GNA11_on_PLCG1_using_Physical Interaction (conformational transition): NonActive_PLCG1 => Active_PLCG1
   catalyst: Active_GNA11
1053. Regulation_of_GNA11_on_PLCG2_using_Physical Interaction (conformational transition): NonActive_PLCG2 => Active_PLCG2
   catalyst: Active_GNA11
1054. Regulation_of_GNA11_on_PLCE1_using_Physical Interaction (conformational transition): NonActive_PLCE1 => Active_PLCE1
   catalyst: Active_GNA11
1055. Regulation_of_GNA11_on_PLCH1_using_Physical Interaction (conformational transition): NonActive_PLCH1 => Active_PLCH1
   catalyst: Active_GNA11
1056. Regulation_of_GNA11_on_PLCZ1_using_Physical Interaction (conformational transition): NonActive_PLCZ1 => Active_PLCZ1
   catalyst: Active_GNA11
1057. Regulation_of_GNA11_on_PLCH2_using_Physical Interaction (conformational transition): NonActive_PLCH2 => Active_PLCH2
   catalyst: Active_GNA11
1058. Regulation_of_GNA15_on_PLCD1_using_Physical Interaction (conformational transition): NonActive_PLCD1 => Active_PLCD1
   catalyst: Active_GNA15
1059. Regulation_of_GNA15_on_PLCG1_using_Physical Interaction (conformational transition): NonActive_PLCG1 => Active_PLCG1
   catalyst: Active_GNA15
1060. Regulation_of_GNA15_on_PLCG2_using_Physical Interaction (conformational transition): NonActive_PLCG2 => Active_PLCG2
   catalyst: Active_GNA15
1061. Regulation_of_GNA15_on_PLCE1_using_Physical Interaction (conformational transition): NonActive_PLCE1 => Active_PLCE1
   catalyst: Active_GNA15
1062. Regulation_of_GNA15_on_PLCH1_using_Physical Interaction (conformational transition): NonActive_PLCH1 => Active_PLCH1
   catalyst: Active_GNA15
1063. Regulation_of_GNA15_on_PLCZ1_using_Physical Interaction (conformational transition): NonActive_PLCZ1 => Active_PLCZ1
   catalyst: Active_GNA15
1064. Regulation_of_GNA15_on_PLCH2_using_Physical Interaction (conformational transition): NonActive_PLCH2 => Active_PLCH2
   catalyst: Active_GNA15
1065. Regulation_of_GNA12_on_PLCD1_using_Physical Interaction (conformational transition): NonActive_PLCD1 => Active_PLCD1
   catalyst: Active_GNA12
1066. Regulation_of_GNA12_on_PLCG1_using_Physical Interaction (conformational transition): NonActive_PLCG1 => Active_PLCG1
   catalyst: Active_GNA12
1067. Regulation_of_GNA12_on_PLCG2_using_Physical Interaction (conformational transition): NonActive_PLCG2 => Active_PLCG2
   catalyst: Active_GNA12
1068. Regulation_of_GNA12_on_PLCE1_using_Physical Interaction (conformational transition): NonActive_PLCE1 => Active_PLCE1
   catalyst: Active_GNA12
1069. Regulation_of_GNA12_on_PLCH1_using_Physical Interaction (conformational transition): NonActive_PLCH1 => Active_PLCH1
   catalyst: Active_GNA12
1070. Regulation_of_GNA12_on_PLCZ1_using_Physical Interaction (conformational transition): NonActive_PLCZ1 => Active_PLCZ1
   catalyst: Active_GNA12
1071. Regulation_of_GNA12_on_PLCH2_using_Physical Interaction (conformational transition): NonActive_PLCH2 => Active_PLCH2
   catalyst: Active_GNA12
1072. Regulation_of_GNA13_on_PLCD1_using_Physical Interaction (conformational transition): NonActive_PLCD1 => Active_PLCD1
   catalyst: Active_GNA13
1073. Regulation_of_GNA13_on_PLCG1_using_Physical Interaction (conformational transition): NonActive_PLCG1 => Active_PLCG1
   catalyst: Active_GNA13
1074. Regulation_of_GNA13_on_PLCG2_using_Physical Interaction (conformational transition): NonActive_PLCG2 => Active_PLCG2
   catalyst: Active_GNA13
1075. Regulation_of_GNA13_on_PLCE1_using_Physical Interaction (conformational transition): NonActive_PLCE1 => Active_PLCE1
   catalyst: Active_GNA13
1076. Regulation_of_GNA13_on_PLCH1_using_Physical Interaction (conformational transition): NonActive_PLCH1 => Active_PLCH1
   catalyst: Active_GNA13
1077. Regulation_of_GNA13_on_PLCZ1_using_Physical Interaction (conformational transition): NonActive_PLCZ1 => Active_PLCZ1
   catalyst: Active_GNA13
1078. Regulation_of_GNA13_on_PLCH2_using_Physical Interaction (conformational transition): NonActive_PLCH2 => Active_PLCH2
   catalyst: Active_GNA13
1079. Regulation_of_GNAS_on_PLCB1_using_Physical Interaction (conformational transition): NonActive_PLCB1 => Active_PLCB1
   catalyst: Active_GNAS
1080. Regulation_of_GNAS_on_PLCB2_using_Physical Interaction (conformational transition): NonActive_PLCB2 => Active_PLCB2
   catalyst: Active_GNAS
1081. Regulation_of_GNAS_on_PLCB3_using_Physical Interaction (conformational transition): NonActive_PLCB3 => Active_PLCB3
   catalyst: Active_GNAS
1082. Regulation_of_GNAS_on_PLCB4_using_Physical Interaction (conformational transition): NonActive_PLCB4 => Active_PLCB4
   catalyst: Active_GNAS
1083. Regulation_of_GNAL_on_PLCB1_using_Physical Interaction (conformational transition): NonActive_PLCB1 => Active_PLCB1
   catalyst: Active_GNAL
1084. Regulation_of_GNAL_on_PLCB2_using_Physical Interaction (conformational transition): NonActive_PLCB2 => Active_PLCB2
   catalyst: Active_GNAL
1085. Regulation_of_GNAL_on_PLCB3_using_Physical Interaction (conformational transition): NonActive_PLCB3 => Active_PLCB3
   catalyst: Active_GNAL
1086. Regulation_of_GNAL_on_PLCB4_using_Physical Interaction (conformational transition): NonActive_PLCB4 => Active_PLCB4
   catalyst: Active_GNAL
1087. Regulation_of_GNAZ_on_PLCB1_using_Physical Interaction (conformational transition): NonActive_PLCB1 => Active_PLCB1
   catalyst: Active_GNAZ
1088. Regulation_of_GNAZ_on_PLCB2_using_Physical Interaction (conformational transition): NonActive_PLCB2 => Active_PLCB2
   catalyst: Active_GNAZ
1089. Regulation_of_GNAZ_on_PLCB3_using_Physical Interaction (conformational transition): NonActive_PLCB3 => Active_PLCB3
   catalyst: Active_GNAZ
1090. Regulation_of_GNAZ_on_PLCB4_using_Physical Interaction (conformational transition): NonActive_PLCB4 => Active_PLCB4
   catalyst: Active_GNAZ
1091. Regulation_of_GNAO1_on_PLCB1_using_Physical Interaction (conformational transition): NonActive_PLCB1 => Active_PLCB1
   catalyst: Active_GNAO1
1092. Regulation_of_GNAO1_on_PLCB2_using_Physical Interaction (conformational transition): NonActive_PLCB2 => Active_PLCB2
   catalyst: Active_GNAO1
1093. Regulation_of_GNAO1_on_PLCB3_using_Physical Interaction (conformational transition): NonActive_PLCB3 => Active_PLCB3
   catalyst: Active_GNAO1
1094. Regulation_of_GNAO1_on_PLCB4_using_Physical Interaction (conformational transition): NonActive_PLCB4 => Active_PLCB4
   catalyst: Active_GNAO1
1095. Regulation_of_GNAT2_on_PLCB1_using_Physical Interaction (conformational transition): NonActive_PLCB1 => Active_PLCB1
   catalyst: Active_GNAT2
1096. Regulation_of_GNAT2_on_PLCB2_using_Physical Interaction (conformational transition): NonActive_PLCB2 => Active_PLCB2
   catalyst: Active_GNAT2
1097. Regulation_of_GNAT2_on_PLCB3_using_Physical Interaction (conformational transition): NonActive_PLCB3 => Active_PLCB3
   catalyst: Active_GNAT2
1098. Regulation_of_GNAT2_on_PLCB4_using_Physical Interaction (conformational transition): NonActive_PLCB4 => Active_PLCB4
   catalyst: Active_GNAT2
1099. Regulation_of_GNAT3_on_PLCB1_using_Physical Interaction (conformational transition): NonActive_PLCB1 => Active_PLCB1
   catalyst: Active_GNAT3
1100. Regulation_of_GNAT3_on_PLCB2_using_Physical Interaction (conformational transition): NonActive_PLCB2 => Active_PLCB2
   catalyst: Active_GNAT3
1101. Regulation_of_GNAT3_on_PLCB3_using_Physical Interaction (conformational transition): NonActive_PLCB3 => Active_PLCB3
   catalyst: Active_GNAT3
1102. Regulation_of_GNAT3_on_PLCB4_using_Physical Interaction (conformational transition): NonActive_PLCB4 => Active_PLCB4
   catalyst: Active_GNAT3
1103. Regulation_of_GNAI1_on_PLCB1_using_Physical Interaction (conformational transition): NonActive_PLCB1 => Active_PLCB1
   catalyst: Active_GNAI1
1104. Regulation_of_GNAI1_on_PLCB2_using_Physical Interaction (conformational transition): NonActive_PLCB2 => Active_PLCB2
   catalyst: Active_GNAI1
1105. Regulation_of_GNAI1_on_PLCB3_using_Physical Interaction (conformational transition): NonActive_PLCB3 => Active_PLCB3
   catalyst: Active_GNAI1
1106. Regulation_of_GNAI1_on_PLCB4_using_Physical Interaction (conformational transition): NonActive_PLCB4 => Active_PLCB4
   catalyst: Active_GNAI1
1107. Regulation_of_GNAI3_on_PLCB1_using_Physical Interaction (conformational transition): NonActive_PLCB1 => Active_PLCB1
   catalyst: Active_GNAI3
1108. Regulation_of_GNAI3_on_PLCB2_using_Physical Interaction (conformational transition): NonActive_PLCB2 => Active_PLCB2
   catalyst: Active_GNAI3
1109. Regulation_of_GNAI3_on_PLCB3_using_Physical Interaction (conformational transition): NonActive_PLCB3 => Active_PLCB3
   catalyst: Active_GNAI3
1110. Regulation_of_GNAI3_on_PLCB4_using_Physical Interaction (conformational transition): NonActive_PLCB4 => Active_PLCB4
   catalyst: Active_GNAI3
1111. Regulation_of_GNAI2_on_PLCB1_using_Physical Interaction (conformational transition): NonActive_PLCB1 => Active_PLCB1
   catalyst: Active_GNAI2
1112. Regulation_of_GNAI2_on_PLCB2_using_Physical Interaction (conformational transition): NonActive_PLCB2 => Active_PLCB2
   catalyst: Active_GNAI2
1113. Regulation_of_GNAI2_on_PLCB3_using_Physical Interaction (conformational transition): NonActive_PLCB3 => Active_PLCB3
   catalyst: Active_GNAI2
1114. Regulation_of_GNAI2_on_PLCB4_using_Physical Interaction (conformational transition): NonActive_PLCB4 => Active_PLCB4
   catalyst: Active_GNAI2
1115. Regulation_of_GNAT1_on_PLCB1_using_Physical Interaction (conformational transition): NonActive_PLCB1 => Active_PLCB1
   catalyst: Active_GNAT1
1116. Regulation_of_GNAT1_on_PLCB2_using_Physical Interaction (conformational transition): NonActive_PLCB2 => Active_PLCB2
   catalyst: Active_GNAT1
1117. Regulation_of_GNAT1_on_PLCB3_using_Physical Interaction (conformational transition): NonActive_PLCB3 => Active_PLCB3
   catalyst: Active_GNAT1
1118. Regulation_of_GNAT1_on_PLCB4_using_Physical Interaction (conformational transition): NonActive_PLCB4 => Active_PLCB4
   catalyst: Active_GNAT1
1119. Regulation_of_GNAQ_on_PLCB1_using_Physical Interaction (conformational transition): NonActive_PLCB1 => Active_PLCB1
   catalyst: Active_GNAQ
1120. Regulation_of_GNAQ_on_PLCB2_using_Physical Interaction (conformational transition): NonActive_PLCB2 => Active_PLCB2
   catalyst: Active_GNAQ
1121. Regulation_of_GNAQ_on_PLCB3_using_Physical Interaction (conformational transition): NonActive_PLCB3 => Active_PLCB3
   catalyst: Active_GNAQ
1122. Regulation_of_GNAQ_on_PLCB4_using_Physical Interaction (conformational transition): NonActive_PLCB4 => Active_PLCB4
   catalyst: Active_GNAQ
1123. Regulation_of_GNA14_on_PLCB1_using_Physical Interaction (conformational transition): NonActive_PLCB1 => Active_PLCB1
   catalyst: Active_GNA14
1124. Regulation_of_GNA14_on_PLCB2_using_Physical Interaction (conformational transition): NonActive_PLCB2 => Active_PLCB2
   catalyst: Active_GNA14
1125. Regulation_of_GNA14_on_PLCB3_using_Physical Interaction (conformational transition): NonActive_PLCB3 => Active_PLCB3
   catalyst: Active_GNA14
1126. Regulation_of_GNA14_on_PLCB4_using_Physical Interaction (conformational transition): NonActive_PLCB4 => Active_PLCB4
   catalyst: Active_GNA14
1127. Regulation_of_GNA11_on_PLCB1_using_Physical Interaction (conformational transition): NonActive_PLCB1 => Active_PLCB1
   catalyst: Active_GNA11
1128. Regulation_of_GNA11_on_PLCB2_using_Physical Interaction (conformational transition): NonActive_PLCB2 => Active_PLCB2
   catalyst: Active_GNA11
1129. Regulation_of_GNA11_on_PLCB3_using_Physical Interaction (conformational transition): NonActive_PLCB3 => Active_PLCB3
   catalyst: Active_GNA11
1130. Regulation_of_GNA11_on_PLCB4_using_Physical Interaction (conformational transition): NonActive_PLCB4 => Active_PLCB4
   catalyst: Active_GNA11
1131. Regulation_of_GNA15_on_PLCB1_using_Physical Interaction (conformational transition): NonActive_PLCB1 => Active_PLCB1
   catalyst: Active_GNA15
1132. Regulation_of_GNA15_on_PLCB2_using_Physical Interaction (conformational transition): NonActive_PLCB2 => Active_PLCB2
   catalyst: Active_GNA15
1133. Regulation_of_GNA15_on_PLCB3_using_Physical Interaction (conformational transition): NonActive_PLCB3 => Active_PLCB3
   catalyst: Active_GNA15
1134. Regulation_of_GNA15_on_PLCB4_using_Physical Interaction (conformational transition): NonActive_PLCB4 => Active_PLCB4
   catalyst: Active_GNA15
1135. Regulation_of_GNA12_on_PLCB1_using_Physical Interaction (conformational transition): NonActive_PLCB1 => Active_PLCB1
   catalyst: Active_GNA12
1136. Regulation_of_GNA12_on_PLCB2_using_Physical Interaction (conformational transition): NonActive_PLCB2 => Active_PLCB2
   catalyst: Active_GNA12
1137. Regulation_of_GNA12_on_PLCB3_using_Physical Interaction (conformational transition): NonActive_PLCB3 => Active_PLCB3
   catalyst: Active_GNA12
1138. Regulation_of_GNA12_on_PLCB4_using_Physical Interaction (conformational transition): NonActive_PLCB4 => Active_PLCB4
   catalyst: Active_GNA12
1139. Regulation_of_GNA13_on_PLCB1_using_Physical Interaction (conformational transition): NonActive_PLCB1 => Active_PLCB1
   catalyst: Active_GNA13
1140. Regulation_of_GNA13_on_PLCB2_using_Physical Interaction (conformational transition): NonActive_PLCB2 => Active_PLCB2
   catalyst: Active_GNA13
1141. Regulation_of_GNA13_on_PLCB3_using_Physical Interaction (conformational transition): NonActive_PLCB3 => Active_PLCB3
   catalyst: Active_GNA13
1142. Regulation_of_GNA13_on_PLCB4_using_Physical Interaction (conformational transition): NonActive_PLCB4 => Active_PLCB4
   catalyst: Active_GNA13
1143. Regulation_of_STAT3_on_WNT5A_using_Transcription Regulation (transcription): mRNA_WNT5A => NonActive_WNT5A
   catalyst: Active_STAT3
1144. Regulation_of_NFkB_on_WNT5A_using_Transcription Regulation (transcription): mRNA_WNT5A => NonActive_WNT5A
   catalyst: Active_Nuclear factor kappa-B
1145. Regulation_of_TP53_on_APC_using_Transcription Regulation (transcription): mRNA_APC => NonActive_APC
   inhibitor: Active_TP53
1146. Regulation_of_ATF2_on_MMP2_using_Transcription Regulation (transcription): mRNA_MMP2 => Active_MMP2
   catalyst: Active_ATF2
1147. Regulation_of_LEF/TCF-BETA CATENIN_on_MYC_using_Transcription Regulation (transcription): mRNA_MYC => Active_MYC
   catalyst: Active_LEG/TCF-BETA CATENIN
1148. Regulation_of_ESR1_on_WNT4_using_Transcription Regulation (transcription): mRNA_WNT4 => NonActive_WNT4
   catalyst: Active_ESR1
1149. Regulation_of_MTA1_on_WNT1_using_Transcription Regulation (transcription): mRNA_WNT1 => NonActive_WNT1
   catalyst: Active_MTA1
1150. Regulation_of_LEF/TCF-BETA CATENIN_on_SNAI2_using_Transcription Regulation (transcription): mRNA_SNAI2 => Active_SNAI2
   catalyst: Active_LEG/TCF-BETA CATENIN
1151. Regulation_of_LEF/TCF-BETA CATENIN_on_CCND1_using_Transcription Regulation (transcription): mRNA_CCND1 => Active_CCND1
   catalyst: Active_LEG/TCF-BETA CATENIN
1152. Regulation_of_FOXO1-CEBPB_on_WNT10B_using_Transcription Regulation (transcription): mRNA_WNT10B => NonActive_WNT10B
   inhibitor: Active_FOXO1-CEBPB
1153. Regulation_of_ERG_on_WNT11_using_Transcription Regulation (transcription): mRNA_WNT11 => NonActive_WNT11
   catalyst: Active_ERG
1154. Regulation_of_LEF/TCF-BETA CATENIN_on_IGF2BP1_using_Transcription Regulation (transcription): mRNA_IGF2BP1 => Active_IGF2BP1
   catalyst: Active_LEG/TCF-BETA CATENIN
1155. Regulation_of_MIR27A_on_APC_using_mRNA stability (translation): mRNA_APC => NonActive_APC
   inhibitor: Active_MIR27A
1156. Regulation_of_TP53_on_DKK1_using_Transcription Regulation (transcription): mRNA_DKK1 => Active_DKK1
   catalyst: Active_TP53
1157. Regulation_of_DVL2_on_GSK3B_using_mRNA stability (translation): mRNA_GSK3B => NonActive_GSK3B
   inhibitor: Active_DVL2
1158. Regulation_of_DVL3_on_GSK3B_using_mRNA stability (translation): mRNA_GSK3B => NonActive_GSK3B
   inhibitor: Active_DVL3
1159. Regulation_of_DVL1_on_GSK3B_using_mRNA stability (translation): mRNA_GSK3B => NonActive_GSK3B
   inhibitor: Active_DVL1
1160. Regulation_of_LEF1_on_CDX4_using_Transcription Regulation (transcription): mRNA_CDX4 => Active_CDX4
   catalyst: Active_LEF1
1161. Regulation_of_TCF7_on_CDX4_using_Transcription Regulation (transcription): mRNA_CDX4 => Active_CDX4
   catalyst: Active_TCF7
1162. Regulation_of_TCF7L1_on_CDX4_using_Transcription Regulation (transcription): mRNA_CDX4 => Active_CDX4
   catalyst: Active_TCF7L1
1163. Regulation_of_TCF7L2_on_CDX4_using_Transcription Regulation (transcription): mRNA_CDX4 => Active_CDX4
   catalyst: Active_TCF7L2
1164. Regulation_of_CTNNB1_on_LEF1_using_Transcription Regulation (transcription): mRNA_LEF1 => NonActive_LEF1
   catalyst: Active_CTNNB1
1165. Regulation_of_CTNNB1_on_TCF7_using_Transcription Regulation (transcription): mRNA_TCF7 => Active_TCF7
   catalyst: Active_CTNNB1
1166. Regulation_of_CTNNB1_on_TCF7L1_using_Transcription Regulation (transcription): mRNA_TCF7L1 => Active_TCF7L1
   catalyst: Active_CTNNB1
1167. Regulation_of_CTNNB1_on_TCF7L2_using_Transcription Regulation (transcription): mRNA_TCF7L2 => NonActive_TCF7L2
   catalyst: Active_CTNNB1
1168. Regulation_of_LEF1_on_PTK7_using_Transcription Regulation (transcription): mRNA_PTK7 => NonActive_PTK7
   catalyst: Active_LEF1
1169. Regulation_of_TCF7_on_PTK7_using_Transcription Regulation (transcription): mRNA_PTK7 => NonActive_PTK7
   catalyst: Active_TCF7
1170. Regulation_of_TCF7L1_on_PTK7_using_Transcription Regulation (transcription): mRNA_PTK7 => NonActive_PTK7
   catalyst: Active_TCF7L1
1171. Regulation_of_TCF7L2_on_PTK7_using_Transcription Regulation (transcription): mRNA_PTK7 => NonActive_PTK7
   catalyst: Active_TCF7L2
1172. Regulation_of_SMAD3_on_WNT5A_using_Transcription Regulation (transcription): mRNA_WNT5A => NonActive_WNT5A
   catalyst: Active_SMAD3
1173. Regulation_of_SMAD2_on_WNT5A_using_Transcription Regulation (transcription): mRNA_WNT5A => NonActive_WNT5A
   catalyst: Active_SMAD2
1174. Regulation_of_SMAD4_on_WNT5A_using_Transcription Regulation (transcription): mRNA_WNT5A => NonActive_WNT5A
   catalyst: Active_SMAD4
1175. Regulation_of_SMAD1_on_WNT5A_using_Transcription Regulation (transcription): mRNA_WNT5A => NonActive_WNT5A
   catalyst: Active_SMAD1
1176. Regulation_of_SMAD5_on_WNT5A_using_Transcription Regulation (transcription): mRNA_WNT5A => NonActive_WNT5A
   catalyst: Active_SMAD5
1177. Regulation_of_SMAD9_on_WNT5A_using_Transcription Regulation (transcription): mRNA_WNT5A => NonActive_WNT5A
   catalyst: Active_SMAD9
1178. Regulation_of_SMAD6_on_WNT5A_using_Transcription Regulation (transcription): mRNA_WNT5A => NonActive_WNT5A
   catalyst: Active_SMAD6
1179. Regulation_of_SMAD7_on_WNT5A_using_Transcription Regulation (transcription): mRNA_WNT5A => NonActive_WNT5A
   catalyst: Active_SMAD7